Ligand: midazolam
Type: synthetic organic, approved drug

Targets:
- α1B-adrenoceptor [Adra1b] (allosteric modulator, positive; pKi 3.7; rat; PMID 10565838)
- TRH1 receptor [Trhr] (antagonist, selective; pKi 5.5; rat; PMID 2566295)